A compound

[Properties]
* Formula: C15H24
* Exact mass: 204.1878
* Mol weight: 204.35

[Reactions]
* trans,trans-Farnesyl diphosphate <=> this compound + Diphosphate (R02307, EC 4.2.3.9)
* this compound <=> PR-toxin (R03798)

[Pathways]
* Sesquiterpenoid and triterpenoid biosynthesis (map00909)
* Biosynthesis of terpenoids and steroids (map01062)
* Metabolic pathways (map01100)
* Biosynthesis of secondary metabolites (map01110)

[Classification]
* Lipids > PR  Prenol lipids > PR01 Isoprenoids > PR0103 C15 isoprenoids (sesquiterpenes) > PR010327 Aristolane sesquiterpenoids
* Phytochemical compounds > Terpenoids > Sesquiterpenoids (C15) > Germacrenes

Name of this compound: Aristolochene
KEGG compound C02004
Also called: (+)-Aristolochene

[Cross-references]
* CAS: 123408-96-8
* PubChem: 5100
* ChEBI: 18027 43445
* LIPIDMAPS: LMPR0103270003
* KNApSAcK: C00036300
* PDB-CCD: ION[PDBj]
* NIKKAJI: J790.281F
